Organism: Homo sapiens
Category: Drug Action

## Compounds and other labels in the diagram
Amikacin

Pathway: Amikacin Drug Metabolism Action Pathway (PW144601)